Ubiquinone metabolism

Organism: Toxoplasma gondii ME49
Source: Library of Apicomplexan Metabolic Pathways (LAMP)

Enzymes:
- FAD-dependent monooxygenase (Ubiquinone biosynthesis monooxygenase); EC Number: 1.14.13.-; Gene id: TGME49_232540; Protein localisation: Mitochondria; Localisation data source: Previous publication
- UbiB Hydroxylase (2-octaprenylphenol hydroxylase); EC Number: 1.14.13.-; Gene id: TGME49_246600; Protein localisation: Mitochondrion; Localisation data source: Previous publication
- Ubiquinone/menaquinone biosynthesis methyltransferase; EC Number: 2.1.1.-; Gene id: TGME49_247920
- Ubiquinone/menaquinone biosynthesis methyltransferase; EC Number: 2.1.1.-; Gene id: TGME49_255670
- Ubiquinone/menaquinone biosynthesis methyltransferase; EC Number: 2.1.1.-; Gene id: TGME49_295690
- 3-demethylubiquinone-9 3-O-methyltransferase; EC Number: 2.1.1.64; Gene id: TGME49_249010; Protein localisation: Nucleus; Localisation data source: Previous publication
- 3-demethylubiquinone-9 3-O-methyltransferase; EC Number: 2.1.1.64; Gene id: TGME49_266850
- p-hydroxybenzoate-polyprenyltransferase; EC Number: 2.5.1.-; Gene id: TGME49_259130
- 3-octaprenyl-4-hydroxybenzoate carboxy-lyase; EC Number: 4.1.1.-; Gene id: Missing in annotation
- Oxo-acid lyase; EC Number: 4.3.1.-; Gene id: Missing in annotation
- ABC1 protein required for ubiquinone biosynthesis; EC Number: none; Gene id: TGME49_203940; Protein localisation: Nucleus; Localisation data source: Previous publication
- Coq4; EC Number: none; Gene id: TGME49_275980

Ubiquinone, also known as coenzyme Q is an integral component of electron transport chain. In electron transport chain of inner mitochondrial membrane, ubiquinone acts as an electron carrier transferring electrons from NADH dehydrogenase (complex I) and succinate dehydrogenase (complex II) to cytochrome bc1 complex (complex III). Ubiquinone is synthesised from chorimsate, end product of shikimate pathway in nine enzyme-catalysed reactions. The other important co-substrates involved in this pathway are glutamine, isoprenoids (terpenoid metabolism) and S-adenosyl methionine (methionine metabolism). This pathway is identical between Toxoplasma gondii and Plasmodium falciparum and the enzymes missing in the genomes of both species are oxo-acid lyase and 3-octaprenyl-4-hydroxybenzoate carboxy-lyase.

Sources and fates of metabolites:
- substrate Chorismate, from Shikimate biosynthesis
- product Pyruvate, used in Pyruvate metabolism, Alanine metabolism
- substrate Glutamine, from Glutamate metabolism
- product Glutamate, used in Glutamate metabolism
- substrate All-trans-Geranyl-Geranyl-PP, from Terpenoid metabolism
- substrate S-adenosylmethionine, from Methionine metabolism
- product S-adenosylhomocysteine, used in Methionine metabolism
